Organism: Listeria monocytogenes serotype 4b (strain CLIP80459)

Member: GTP 3',8-cyclase, gene moaA (Lm4b_01067), UniProt C1L1W8, EC 4.1.99.22
  GTP + AH2 + S-adenosyl-L-methionine = (8S)-3',8-cyclo-7,8-dihydroguanosine 5'-triphosphate + 5'-deoxyadenosine + L-methionine + A + H(+) [RHEA:49576]
  Cofactors: [4Fe-4S] cluster
  Function: Catalyzes the cyclization of GTP to (8S)-3',8-cyclo-7,8-dihydroguanosine 5'-triphosphate.
  Evidence for the pathway: by sequence model
Member: Cyclic pyranopterin monophosphate synthase, gene moaC (Lm4b_01066), UniProt C1L1W7, EC 4.6.1.17
  (8S)-3',8-cyclo-7,8-dihydroguanosine 5'-triphosphate = cyclic pyranopterin phosphate + diphosphate [RHEA:49580]
  Function: Catalyzes the conversion of (8S)-3',8-cyclo-7,8-dihydroguanosine 5'-triphosphate to cyclic pyranopterin monophosphate (cPMP).
  Evidence for the pathway: by sequence model

Pathway: molybdopterin biosynthesis (cofactor biosynthesis) in Listeria monocytogenes serotype 4b (strain CLIP80459).
